OptFlux repository model iCyp752: Peptidoglycan biosynthesis
Organism: an organism that the file does not name
3 reactions and 3 genes.
The model file names no subsystems; reactions are grouped by the subsystem or pathway that their identifiers have in BiGG, VMH, KEGG or MetaCyc, so a group may be only a fragment of its pathway.

1. Undecaprenyl-diphosphate phosphohydrolase, EC 3.6.1.27
   H2O + Bactoprenyl diphosphate → H+ + Phosphate + Undecaprenylphosphate  (cytosol)
   Genes: PCC8801_2864

2. UDPMurAc(oyl-L-Ala-D-gamma-Glu-L-Lys-D-Ala-D-Ala):undecaprenyl-, EC 2.7.8.13
   UDP-N-acetylmuramoyl-L-alanyl-D-glutamyl-6-carboxy-L-lysyl-D-alanyl- D-alanine + Undecaprenylphosphate → Undecaprenyl-diphospho-N-acetylmuramoyl-L-alanyl-D-glutamyl-meso-2-6-diaminopimeloyl-D-alanyl-D-alanine + UMP  (cytosol)
   Genes: PCC8801_4365

3. UDP-N-acetylglucosamine-N-acetylmuramyl-(pentapeptide)pyrophosphoryl-undecaprenol N-acetylglucosamine transferase, EC 2.4.1.227
   UDP-N-acetylglucosamine + Undecaprenyl-diphospho-N-acetylmuramoyl-L-alanyl-D-glutamyl-meso-2-6-diaminopimeloyl-D-alanyl-D-alanine → H+ + UDP + Undecaprenyl-diphospho-N-acetylmuramoyl--N-acetylglucosamine-L-ala-D-glu-meso-2-6-diaminopimeloyl-D-ala-D-ala  (cytosol)
   Genes: PCC8801_4117

Genes: PCC8801_4117, PCC8801_2864, PCC8801_4365